cdaR regulon
Escherichia coli str. K-12 substr. MG1655, Abasy Atlas

Regulator gene: b0162, DNA-binding transcriptional activator CdaR

Activated targets (10):
- garL (b3126), alpha-dehydro-beta-deoxy-D-glucarate aldolase: strong evidence
- cdaR (b0162), CdaR DNA-binding transcriptional activator: strong evidence
- garK (b3124), glycerate kinase I: strong evidence
- garD (b3128), galactarate dehydratase: strong evidence
- gudD (b2787), D-glucarate dehydratase: strong evidence
- gudX (b2788), glucarate dehydratase-related protein: strong evidence
- garP (b3127), galactarate / glucarate / glycerate transporter GarP: strong evidence
- gudP (b2789), galactarate / glucarate / glycerate transporter GudP: strong evidence
- garR (b3125), tartronate semialdehyde reductase: strong evidence
- b3123, ncRNA: strong evidence
